Methyl tert-butyl ether degradation pathway (EAWAG Biocatalysis/Biodegradation Database)

Methyl tert-butyl ether (MTBE), an additive to gasoline, is used to replace other toxic components such as lead. This additive reduces the emissions of airborn toxics, carbon monoxide and volatile organic compounds. This compound was first used in the US in the 70's, but since the 1990 Clean Air Act, its use has gone up immensely. It is now the second most produced chemical in the US with more than 24 billion pounds used per year. There are problems with the storage of MTBE; it is now the second most common contaminant of urban aquifers in the US. MTBE is becoming a problem in drinking water too, and the toxicity of MTBE is not very well known. Some studies show that, in humans exposed to high amounts of MTBE in drinking water, it might induce programmed cell death.
While a number of microorganisms are known to metabolize MTBE, not much is known about the mechanism of degradation. The following pathway map is based primarily on Steffan et al. (1997), which examined the mechanism of MTBE degradation in Nocardia sp. ENV425. More recently, Francois et al. (2002) and Smith et al. (2003) have observed that Mycobacterium austroafricanum IFP 2012 and Mycobacterium vaccae JOB5 follow a slightly different pathway in the initial steps of MTBE degradation, converting MTBE to tert-butyl formate, which is then hydrolysed to tert-butyl alcohol and formate. The enzymes shown in these initial steps are those suggested by Smith et al. (2003).
Ferreira et al. (2006) reported the cloning and characterization of several genes from M. austroafricanum IFP 2012 involved in the lower portion of the MTBE pathway (from 2-methyl-2-hydroxy-1-propanol to 2-hydroxyisobutyrate). The exact route of 2-hydroisobutyrate metabolism is not certain; methacrylate, 2-propanol, and 2,3-dihydroxy-2-methyl propionate are all possible next products (Steffan et al., 1997). Wolinella succinogenes can anaerobically reduce methacrylate to isobutyrate (Gross et al., 2001). One strain of beta-Proteobacteria metabolizes MTBE producing tert-butyl alcohol (as above), 2-propanol, and acetone (Zhong et al., 2006).
Organisms known to start this pathway: Arthrobacter ilicis; Methylobacterium mesophilicum; Mycobacterium austroafricanum IFP 2012; Mycobacterium vaccae JOB5; Nocardia sp. ENV425; Pseudomonas putida CAM; Rhodococcus sp..

Reactions in order from the starting compound:
1. Methyl tert-butyl ether + O2 + 2H+ + 2e- => tert-Butyl alcohol + H2O + formaldehyde; catalysed by unspecific monooxygenase (EC 1.14.14.1); via [Hydroxymethyl tert-butyl ether]; rule bt0023: dialiphatic Ether to Alcohol + Aldehyde; reference: Steffan RJ, McClay K, Vainberg S, Condee CW, Zhang D. Appl Environ Microbiol (1997) 63(11): 4216-22.
2. Methyl tert-butyl ether + O2 + RH2 + R => tert-Butyl formate + H2O + R + RH2; catalysed by alkane 1-monooxygenase (EC 1.14.15.3); via [Hydroxymethyl-tert-butyl ether]; reference: Smith CA, O'Reilly KT, Hyman MR. Appl Environ Microbiol (2003) 69(2): 796-804.
3. tert-Butyl alcohol + O2 + RH2 => 2-Methyl-2-hydroxy-1-propanol + H2O + R; catalysed by alkane 1-monooxygenase (EC 1.14.15.3); rule bt0332: aliphatic Methyl [H0] to primary Alcohol; reference: Steffan RJ, McClay K, Vainberg S, Condee CW, Zhang D. Appl Environ Microbiol (1997) 63(11): 4216-22.
4. tert-Butyl formate + H2O => Formate + tert-Butyl alcohol + H+; catalysed by carboxylesterase (EC 3.1.1.1); rule bt0024: Ester to Alcohol + Carboxylate; reference: Smith CA, O'Reilly KT, Hyman MR. Appl Environ Microbiol (2003) 69(2): 796-804.
5. 2-Methyl-2-hydroxy-1-propanol => 2-Methyl-2-hydroxypropanal + 2H+ + 2e-; catalysed by 2-methyl-1,2-propanediol dehydrogenase (EC 1.1.-.-); rule bt0001: primary Alcohol to Aldehyde; reference: Lopes Ferreira N, Labbe D, Monot F, Fayolle-Guichard F, Greer CW. Microbiology (2006) 152(Pt 5): 1361-74.
6. 2-Methyl-2-hydroxypropanal + NAD(P)+ + OH- => 2-Hydroxyisobutyrate + NAD(P)H; catalysed by hydroxyisobutyraldehyde dehydrogenase (EC 1.2.1.-); rule bt0003: Aldehyde to Carboxylate; reference: Lopes Ferreira N, Labbe D, Monot F, Fayolle-Guichard F, Greer CW. Microbiology (2006) 152(Pt 5): 1361-74.
7. 2-Hydroxyisobutyrate + H+ => 2-Propanol + CO2; catalysed by 2-hydroxyisobutyrate decarboxylase (EC 4.1.1.-); rule bt0051: 2- or 3- substituted Carboxylate to RH + CO2; reference: Steffan RJ, McClay K, Vainberg S, Condee CW, Zhang D. Appl Environ Microbiol (1997) 63(11): 4216-22.
8. 2-Hydroxyisobutyrate => Methacrylate + H2O; catalysed by 2-hydroxyisobutyrate dehydratase (EC 4.2.1.-); reference: Steffan RJ, McClay K, Vainberg S, Condee CW, Zhang D. Appl Environ Microbiol (1997) 63(11): 4216-22.
9. 2-Hydroxyisobutyrate + O2 + 2H+ + 2e- => 2,3-Dihydroxy-2-methyl propionate + H2O; catalysed by 2-hydroxyisobutyrate 3-monooxygenase (EC 1.14.-.-); rule bt0332: aliphatic Methyl [H0] to primary Alcohol; reference: Steffan RJ, McClay K, Vainberg S, Condee CW, Zhang D. Appl Environ Microbiol (1997) 63(11): 4216-22.
10. Methacrylate + 2H+ + 2e- => Isobutyrate; catalysed by methacrylate reductase (EC 1.3.-.-); rule bt0291: Alkene to Alkane; reference: Gross R, Simon J, Kroger A. Arch Microbiol (2001) 176(4): 310-3.
11. 2,3-Dihydroxy-2-methyl propionate + H2O => 2-Hydroxy-2-methyl-1,3-dicarbonate + 2H+ + 2e- + 3H+ + 2e-; catalysed by no enzyme named; via [2-Formyl-2-hydroxypropionate]; rule bt0001: primary Alcohol to Aldehyde; rule bt0003: Aldehyde to Carboxylate; reference: Steffan RJ, McClay K, Vainberg S, Condee CW, Zhang D. Appl Environ Microbiol (1997) 63(11): 4216-22.
12. 2-Hydroxy-2-methyl-1,3-dicarbonate + H+ => L-Lactate + CO2; catalysed by 2-hydroxy-2-methyl-1,3-dicarbonate decarboxylase (EC 4.1.1.-); rule bt0051: 2- or 3- substituted Carboxylate to RH + CO2; reference: Steffan RJ, McClay K, Vainberg S, Condee CW, Zhang D. Appl Environ Microbiol (1997) 63(11): 4216-22.

Text map:
      Methyl tert-butyl ether                         Methyl tert-butyl ether
     Mycobacterium vaccae JOB5                         Norcardia sp. ENV425
Mycobacterium austroafricanum IFP 2012                           |
                 |                                               |
                 |                                               |
                 | alkane                                        | unspecific
                 | 1-monooxygenase                               | monooxygenase
                 |                                               |
                 v                                               v
  [Hydroxymethyl tert-butyl ether]                [Hydroxymethyl tert-butyl ether]
                 |                                               |
                 |                                               |
                 |                                               +--> Formaldehyde --> C1 Metabolic
                 |                                               |                        Cycle
                 v               carboxylesterase                v
        tert-Butyl formate --------------+-------------> tert-Butyl alcohol
                                         |                       |
                                         v                       |
                                      Formate                    | alkane
                                         |                       | 1-monooxygenase
                                         v                       |
                                    C1 Metabolic                 |
                                       Cycle                     v
                                                   2-Methyl-2-hydroxy-1-propanol
                                                                 |
                                                                 |
                                                                 | 2-methyl-1,2-propanediol
                                                                 | dehydrogenase
                                                                 |
                                                                 v
                                                    1-Methyl-2-hydroxypropanal
                                                                 |
                                                                 |
                                                                 | hydroxyisobutyraldehyde
                                                                 | dehydrogenase
                                                                 |
                                                                 v
                                             +--------- 2-Hydroxyisobutyrate----------+
                                             |          beta-Proteobacteria           |
                                             |                   |                    |
                                             | 2-hydroxy-        | 2-hydroxy-         | 2-hydroxy-
                                             | isobutyrate       | isobutyrate        | isobutyrate
                                             | dehydratase       | decarboxylase      | 3-monooxygenase
                                             |                   |                    |
                                             v                   v                    v
                                       [Methacrylate]        2-Propanol    [2,3-Dihydroxy-2-methyl]
                                   Wolinella succinogenes        |               propionate]
                                             |                   |                    |
                                             | methacrylate      |                    |
                                             | reductase         |                    v C
                                             |                   |                    |
                                             |                   |                    |
                                             v                   v                    v
                                        Isobutyrate         Intermediary     2-Hydroxy-2-methyl-
                                                          Metabolism (KEGG)    1,3-dicarbonate
                                                                                      |
                                                                                      |
                                                                                      | 2-Hydroxy-2-methyl-
                                                                                      | 1,3-dicarbonate
                                                                                      | decarboxylase
                                                                                      |
                                                                                      v
                                                                                   Lactate
                                                                                      |
                                                                                      |
                                                                                      |
                                                                                      v
                                                                                 Intermediary
                                                                               Metabolism (KEGG)